(12R)-hydroxy-(9Z)-octadecenoyl-CoA + sn-glycerol 3-phosphocholine = (12R-hydroxy-9Z-octadecenoyl)-sn-glycero-3-phosphocholine + CoA
Rhea reaction RHEA:56156

Left side:
- (12R)-hydroxy-(9Z)-octadecenoyl-CoA [(9Z,12R)-12-hydroxyoctadec-9-enoyl-CoA(4−)]: CHEBI:139559; formula C39H64N7O18P3S, charge -4; SMILES CCCCCC[C@@H](O)C/C=C\CCCCCCCC(=O)SCCNC(=O)CCNC(=O)[C@H](O)C(C)(C)COP(=O)([O-])OP(=O)([O-])OC[C@H]1O[C@@H](n2cnc3c(N)ncnc32)[C@H](O)[C@@H]1OP(=O)([O-])[O-]
- sn-glycerol 3-phosphocholine [choline alfoscerate]: CHEBI:16870; formula C8H20NO6P, charge 0; SMILES C[N+](C)(C)CCOP(=O)([O-])OC[C@H](O)CO
Right side:
- (12R-hydroxy-9Z-octadecenoyl)-sn-glycero-3-phosphocholine [ricinoleoyl-sn-glycero-3-phosphocholine]: CHEBI:140446; formula C26H52NO8P, charge 0; SMILES *OC[C@H](COP(=O)([O-])OCC[N+](C)(C)C)O*
- CoA [coenzyme A(4−)]: CHEBI:57287; formula C21H32N7O16P3S, charge -4; SMILES CC(C)(COP(=O)([O-])OP(=O)([O-])OC[C@H]1O[C@@H](n2cnc3c(N)ncnc32)[C@H](O)[C@@H]1OP(=O)([O-])[O-])[C@@H](O)C(=O)NCCC(=O)NCCS
Reaction SMILES (left to right): CCCCCC[C@@H](O)C/C=C\CCCCCCCC(=O)SCCNC(=O)CCNC(=O)[C@H](O)C(C)(C)COP(=O)([O-])OP(=O)([O-])OC[C@H]1O[C@@H](N2C=NC3=C2N=CN=C3N)[C@H](O)[C@@H]1OP(=O)([O-])[O-].C[N+](C)(C)CCOP(=O)([O-])OC[C@H](O)CO>>*OC[C@]([H])(COP(=O)([O-])OCC[N+](C)(C)C)O*.CC(C)(COP(=O)([O-])OP(=O)([O-])OC[C@H]1O[C@@H](N2C=NC3=C2N=CN=C3N)[C@H](O)[C@@H]1OP(=O)([O-])[O-])[C@@H](O)C(=O)NCCC(=O)NCCS
Status: approved, chemically balanced.
Specific form of: sn-glycerol 3-phosphocholine + an acyl-CoA = a monoacyl-sn-glycero-3-phosphocholine + CoA (RHEA:58460)

Enzymes curated in Swiss-Prot (2 proteins, 2 organisms):
- Ricinus communis (Castor bean): GPC1, Glycerophosphocholine acyltransferase 1 (B9RK42; physiological direction left-to-right; experimental; PMID:27758859)
- Saccharomyces cerevisiae (strain ATCC 204508 / S288c) (Baker's yeast): GPC1, Glycerophosphocholine acyltransferase 1 (P48236; physiological direction left-to-right; experimental; PMID:27758859)

Literature: PMID:27758859
